Type: protein
Organism: Homo sapiens

Targets:
- [this protein] up-regulates the quantity of 17beta-estradiol (small molecule) by chemical modification. PMID 7779757
- [this protein] up-regulates the quantity of 17beta-estradiol 3-sulfate(1-) (small molecule) by chemical modification. PMID 7779757

Regulator: SULT1E1
Identifier: P49888
Protein name: Sulfotransferase 1E1